Organism: Escherichia coli K-12
EC: 5.1.3.22

Reactions catalysed
L-xylulose -5-phosphate =>  L-ribulose 5-phosphate

Enzyme or complex: predicted L-xylulose 5-phosphate 3-epimerase (yiaR, UniProt P37679)